Reaction: glycine + indole-3-pyruvate = glyoxylate + L-tryptophan
Mass and charge balanced.
Compounds:
- glycine (MNXM29; chebi:57305), C2H5NO2, charge 0, SMILES [NH3+]CC(=O)[O-]
- indole-3-pyruvate (MNXM315; chebi:17640), C11H8NO3, charge -1, SMILES O=C([O-])C(=O)CC1=CNC2=C1C=CC=C2
- glyoxylate (MNXM69; chebi:36655), C2HO3, charge -1, SMILES O=CC(=O)[O-]
- L-tryptophan (MNXM741553; chebi:57912), C11H12N2O2, charge 0, SMILES [NH3+][C@@H](CC1=CNC2=C1C=CC=C2)C(=O)[O-]

The same reaction in each source database:
- Rhea: L-tryptophan + glyoxylate = indole-3-pyruvate + glycine
- SABIO-RK: L-Tryptophan + Glyoxylate = Glycine + Indolepyruvate

Names: kynurenine--oxoglutarate transaminase
EC numbers: 2.6.1.7 (kynurenine--oxoglutarate transaminase)
Source identifiers: Rhea 69124, SABIO-RK 13949
MetaNetX MNXR132487
